Rbm14: innate immunity interactions
Curated in InnateDB. Organism: Mus musculus.

- Eed physically associates with Rbm14 (physical association). coimmunoprecipitation, stem cell, embryo, PMID 24457600